Organism: Campylobacter hominis (strain ATCC BAA-381 / DSM 21671 / CCUG 45161 / LMG 19568 / NCTC 13146 / CH001A)

Sub-pathway: NAD(+) from deamido-NAD(+) (ammonia route)
Step 1 of 1: NH(3)-dependent NAD(+) synthetase, gene nadE (CHAB381_1025), UniProt A7I243, EC 6.3.1.5
  deamido-NAD(+) + NH4(+) + ATP = AMP + diphosphate + NAD(+) + H(+) [RHEA:21188]
  Evidence for the pathway: by sequence model

Pathway: NAD(+) biosynthesis (cofactor biosynthesis) in Campylobacter hominis (strain ATCC BAA-381 / DSM 21671 / CCUG 45161 / LMG 19568 / NCTC 13146 / CH001A).
